# 9-Hydroxy-3,5,7,11,13,15,17,19-nonaoxo-docosanoyl-[acp]
KEGG compound C12365

Properties:
- Formula: C22H27O10SR

Classification:
- Lipids > FA  Fatty acyls > FA07 Fatty esters > FA0706 Fatty acyl ACPs

Cross-references:
- PubChem: 582755
- ChEBI: 31147
